One subsystem of Published model T_Maritima, a genome-scale metabolic model of Thermotoga maritima MSB8: 6 reactions and 6 genes.
The model file names no subsystems; reactions are grouped by the subsystem or pathway that their identifiers have in BiGG, VMH, KEGG or MetaCyc, so a group may be only a fragment of its pathway.

- H2O + Xylan (4 backbone units, 1 glcur side chain) <=> D-Glucuronate + xylotetraose in the cytoplasm. alpha-glucuronidase, de-branching xylan, encoded by TM_0055 or TM_0434.
- 3 H2O + xylotetraose <=> 4 D-Xylose in the cytoplasm. exo-xylosidase, encoded by TM_0025 or TM_0076.
- 2 H2O + xylotriose <=> 3 D-Xylose in the cytoplasm. exo-xylosidase, encoded by TM_0025 or TM_0076.
- H2O + Xylobiose <=> 2 D-Xylose in the cytoplasm. exo-xylosidase, encoded by TM_0025 or TM_0076.
- H2O + Xylan (12 backbone units, 3 glcur side chain) => Xylan (4 backbone units, 1 glcur side chain) + Xylan (8 backbone units, 2 glcur side chain) in the extracellular. xylanase (endo-acting) (extracellular), encoded by TM_0070 or TM_0061.
- H2O + Xylan (8 backbone units, 2 glcur side chain) => 2 Xylan (4 backbone units, 1 glcur side chain) in the extracellular. xylanase (endo-acting) (extracellular), encoded by TM_0061 or TM_0070.

Subsystem: Xylan Metabolism